Roifman syndrome
KEGG disease H01575
Also called: Spondyloepiphseal dysplasia, retinal dystrophy, and antibody deficiency
Category: Congenital malformation

Roifman syndrome is a multi-system disorder with a physical phenotype that includes B-cell immunodeficiency, intra-uterine and postnatal growth retardation, spondyloepiphyseal dysplasia, retinal dystrophy, and characteristic facial dysmorphism. Recently, whole-genome sequencing of Roifman syndrome patients have demonstrated that Roifman syndrome is caused by compound heterozygous single-nucleotide variants (SNVs) in the minor spliceosomal small nuclear RNA (snRNA) gene RNU4ATAC, which was already implicated in a severe congenital disorder, microcephalic osteodysplastic primordial dwarfism, type I (MOPD1). Roifman syndrome is phenotypically distinct from MOPD1.

Genes
RNU4ATAC (RNA, U4atac small nuclear)

Parent group
Spondyloepiphyseal dysplasia

Classification
Human diseases in ICD-11 classification > 20 Developmental anomalies > Multiple developmental anomalies or syndromes > LD24  Syndromes with skeletal anomalies as a major feature

Cross-references
ICD-11: LD24.3
MeSH: C535866
OMIM: 616651

References
de Vries PJ et al. The cognitive and behavioural phenotype of Roifman syndrome. J Intellect Disabil Res 50:690-6 (2006) doi:10.1111/j.1365-2788.2006.00817.x
Merico D et al. Compound heterozygous mutations in the noncoding RNU4ATAC cause Roifman Syndrome by disrupting minor intron splicing. Nat Commun 6:8718 (2015) doi:10.1038/ncomms9718
